Pathway figure: Biosynthetic pathway to endophenazine A, endophenazine B and furanonaphthoquinone I
Paper: The biosynthetic genes for prenylated phenazines are located at two different chromosomal loci of Streptomyces cinnamonensis DSM 1042. Kerstin Seeger, et al. Microb Biotechnol. 2011 Mar;4(2):252-262. PMC3818865, F3

Caption: Biosynthetic pathway to endophenazine A, endophenazine B and furanonaphthoquinone I. The enzymes which are encoded on cosmid 8‐4D are marked in red, and those encoded at a previously identified locus () are marked in black.
